Organism: Homo sapiens
Source: UniProt family, family

Members (4):
1. NDRG1, NDRG2, NDRG3, NDRG4

Category: NDRG